Causal activity model. Organism: Mus musculus.

1. activity of Dcaf11 [PMID 38242270]
   is causally upstream of or within step 2 (gene expression) [PMID 38242270]
2. gene expression
   occurs in: brain [PMID 38242270]
3. activity of Dcaf11 [PMID 38242270]
   is causally upstream of or within step 4 (mitochondrion organization) [PMID 38242270]
4. mitochondrion organization
   occurs in: brain [PMID 38242270]
5. activity of Dcaf11 [PMID 38242270]
   is causally upstream of or within step 6 (brain response to oxidative stress) [PMID 38242270]
6. response to oxidative stress, enabled by brain [PMID 38242270]

Gene products: Dcaf11

Model: Dcaf11 mouse PMID:38242270